Manganese (II) chloride tetrahydrate (cpd30653) in ModelSEED biochemistry

Synonyms: Manganese chloride tetrahydrate; MnCl2(H2O)4; MnCl2-4H2O; manganese chloride tetrahydrate

MetaCyc CPD-19633

Formed in:
- Manganese (II) chloride tetrahydrate [inside] <=> Manganese (II) chloride tetrahydrate [outside] (rxn39209)